dicyclohexyl phthalate
Xenopus tropicalis, Comparative Toxicogenomics Database, MeSH C036042

Dicyclohexyl phthalate affects the expression of mRNA:
- ABCA1, ABCB11, ABCB4, ABCC4, ABCG5, ABCG8, ABO, ACAT1, ACAT2, ACOD1, ACTA1, ACTC1, ACTG1, ACTN4, ADAM10, ADAM28, ADCY1, ADCY6, ADCY7, ADH1C, ADNP, ADRB2, AGO2, AHRR, AKAP13, AKR1C1, AKR1D1, ALDH1B1, ALDH7A1, ALDOA, ALDOC, ALK, ALOX5, ALPI, ALS2, AMD1, AMELX, ANAPC5, ANKRD13B, ANXA2, ANXA6, AOC3, AOX1, AP2B1, AP3D1, APBA1, APC, APH1A, APOB, APOO, AQP2, AQP7, ARAP3, ARC, ARF6, ARHGEF11, ARHGEF12, ARHGEF3, ARMC9, ASAH1, ASAH2, ASB4, ASPN, ATF5, ATG9A, ATP1A2, ATP1B2, ATP2A1, ATP4A, ATP5F1A, ATP5PO.S, ATP6AP2, ATP6V0A2, ATR, AXL, B3GALT2, B3GALT5, BAG3, BCAR3, BCR, BDKRB2, BEST1, BFSP1, BHLHE41, BIN1, BIRC5, BLNK, BLVRA, BMP1, BMP6, BRAF, BRS3, BTK, CA12, CACNA1H, CAD, CALHM1, CAPNS1, CARD9, CARTPT, CASR, CBL, CCN4A, CCNB1, CCNB2, CCND1, CCR6, CD247, CD9, CDC20, CDC25A, CDH11, CDH2, CDK1, CDK2, CDK4, CDK5, CDK8, CDK9, CDX4, CEBPE, CEL, CENPF, CERK, CES2, CFL2, CH25H, CHAF1B, CHERP, CHORDC1, CHRAC1, CHST2, CHST4, CKB, CKM, CLCN3, CLDN4, CLIP1, CLMP, CMKLR1, CNOT1, COL1A1, COL2A1, COL6A3, COX4I2, COX5B, CPA6, CPB1, CPM, CPS1 (PMID 26924002)
- CPT1A, CREBBP, CRYBB1, CRYGB, CSNK1D, CTNNB1, CTR9, CTRB1, CTSC, CTSV, CUBN, CUL4A, CYB5A, CYLD, CYP2A13, CYP2A6, CYP2C18, CYP46A1, DAB2, DAD1, DCP2, DCT, DEGS2, DGKH, DHCR24, DHX58, DHX9, DICER1, DIO2, DLG1, DLL1, DLX5, DMRT1, DNASE1, DNTT, DPP6, DRD1, DSTN, DUOX1, DUSP5, DUSP6, DVL1, DYRK1A, E2F4, E2F8, EED, EEF1A2, EFEMP1, EGR1, EHHADH, EIF3A, ELF3, EN2, ENO1, EPHA3, EPHB4, EPRS1, ERBB2, ERBB3, EXOSC10, EZH2, FABP6, FABP7, FAM110C, FANCA, FBP1, FBXW7, FDPS, FGF4, FGF9, FGFR4, FMO1, FMO3, FOS, FOSL1, FOXC1, FOXJ1, FSCN1, FTH1, FUCA2, FUT8, GAB1, GADD45A, GALR2, GATD3A, GBP1, GHR, GJA1, GJA3, GJB1, GLG1, GLMN, GLRX3, GNRHR, GPC3, GPER1, GPLD1, GPR83, GPR84, GRHL1, GRIA1, GRIA3, GRIN3A, GRK3, GRK6, GSK3B, GSN, GSTT1, GSTZ1, GTF2B, H3C13, H6PD, HAS1, HBZ, HDAC1, HDAC3, HDAC4, HDAC5, HDAC7, HINT1, HIP1, HK2, HMGCR, HNF1B, HOXC10, HPGDS, HRH3, HSD17B1, HSD17B10, HSD17B4, HSPA9, HTRA3, IFIT5, IFT88, IL16, ING2, INPP5D, INSIG1, INSM2, IRAK1, IRAK4, IRF9, ITGA7, ITGB7, ITLN1, ITPA, ITPR1, ITPR2, ITPR3, JUND (PMID 26924002)
- JUP, KAL1, KCND1, KCNJ3, KCNMB3, KCNQ1, KDM3B, KDM4C, KISS1, KLF15, KLF2, KLF9, KRT10, KRT14, KRT17, KRT19, KRT75, LAMA3, LAMA4, LCP1, LGALS9, LGI1, LHX3, LIN28A, LMNB1, LNPEP, LORICRIN, LOXL4, LPCAT4, LPL, LRRC32, LRRFIP2, LRRK2, LSS, LTBP1, LTF, LZTR1, MAEA, MAOB, MAP1B, MAP2K4, MAP3K5, MAPK12, MAPK4, MAT2A, MAX, MBOAT4, MBTPS1, MC5R, MCOLN1, MED1, MED28, MEF2D, MFN2, MFSD4B, MIP, MLH1, MMP15, MMP17, MMP21, MOS, MRM3, MSH2, MSH6, MSI1, MSN, MTHFR, MTNR1A, MTX1, MUC5AC, MXD4, MYH4, MYL1, MYOC, MYOD1, NAGA, NAGS, NCF1, NCF4, NCOA2, NCOA3, NDEL1, NDRG1, NEDD9, NEFH, NEUROD1, NFATC4, NFIL3, NFKBIZ, NFYA, NKAP, NKX2-1, NKX6-2, NLRC4, NNMT, NOA1, NOG, NOX1, NPB, NPR2, NPTX2, NPY1R, NQO1, NR1H2, NR2C2, NR4A3, NTN4, NTRK1, NUB1, NUCB2, NUDT16, NXF1, ODC1, OLFM4, OLIG2, OPN4, OPRK1, OPTN, OSBP, OSBPL2, OSBPL3, OSGEP, OVOL1, P2RY10, P2RY2, P2RY4, P4HB, PAG1, PAH, PAQR8, PARD3, PARG, PAWR, PAX3, PBRM1, PC, PCK1, PCK2, PCYT2, PDCD4, PDE4D, PDE5A, PDGFRB, PDIA3, PDK1, PDLIM5, PER2, PGM1, PGR, PGS1 (PMID 26924002)
- PHOX2B, PIK3C3, PIK3CA, PITRM1, PKD2L1, PKM, PLA2G10, PLA2G12B, PLAG1, PLCD4, PLCE1, PLEKHA1, PLOD1, PLXNA4, PLXNC1, PMEPA1, PMPCB, PNPLA6, PNRC2, POLI, PPL, PPP1CA, PPP1R10, PPP3R1, PRDM16, PRDX1, PRKCI, PRKCQ, PRKG1, PRMT1, PROM1, PRSS27, PRSS8, PSMA2, PSMD8, PTBP2, PTF1A, PTGER2, PTPN6, PTPRB, PTPRU, PURA, PVALB, PXDN, RAB3D, RAB5A, RAB7B, RASGRP1, RC3H1, RCN1, RCVRN, RDH10, RDH14, REG4, REST, RET, RFTN1, RGCC, RGN, RGS1, RGS13, RHOG, RIPK4, RNGTT, RNLS, RNPEP, RPA1, RPE65, RPL11, RPL12, RPL23A, RPLP0, RPSA, RSAD2, RUNX1, RUNX2, RYK, S100A10, SALL4, SAMSN1, SAT1, SCARB2, SCNN1B, SCUBE1, SDC3, SDHB, SEC14L2, SEL1L, SELENOP1, SERINC3, SERPINB3, SERPINB6, SGPL1, SH3RF1, SIAH1, SIGMAR1, SKIL, SLC11A2, SLC12A2, SLC12A4, SLC12A6, SLC15A2, SLC16A7, SLC18A3, SLC19A1, SLC19A3, SLC1A3, SLC1A4, SLC22A6, SLC24A3, SLC26A6, SLC2A2, SLC30A1, SLC35F6, SLC38A1, SLC4A4, SLC5A8, SLC6A1, SLC8A3, SLC9A2, SLC9A3R1, SLCO2A1, SMAD2, SMAD6, SMARCA1, SMARCC1, SMARCE1, SNAI2, SNAP25, SNCG, SNU13, SOCS1, SOCS7, SORD, SORT1, SOX17, SOX6, SP3, SP7, SPAG9, SPRED1, SPRY2, SPTB, SRD5A1, SRI, ST3GAL4, ST3GAL5, ST3GAL6, STAB1, STAT1 (PMID 26924002)
- STAT5B, STK4, STRBP, STT3A, STX3, SUCNR1, SUGT1, SULT1B1, SULT1C2, SULT1C4, SULT2B1, SUZ12, SWAP70, SYK, SYNJ1, SYP, SYT1, SYT2, SYVN1, TAGLN, TARDBP, TBX20, TCF12, TEAD1, TEX30, TFAP4, TGFBI, TGFBR1, THAP11, THRA, TLN1, TLN2, TLR1, TM9SF4, TMEM182, TMPRSS6, TMUB1, TNFAIP8, TNNI3, TOM1, TOP1, TOP3A, TOX2, TPMT, TRA2B, TRADD, TRAF3IP2, TRAF5, TRHR, TRPC3, TRPC4, TSC1, TSC22D1, TUBA1A, TUBA4A, TWIST2, TXNRD3, TYRP1, UACA, UCHL3, UGT3A2, UNC93B1, UPP1, USP12, VAPB, VAV2, VEGFD, VPS26A, VPS29, VPS33B, VTI1B, WAS, WDR5, WEE1, WNT10B, WNT11, XPC, XPR1, XRCC6, YBX1, YY1, ZFP36L2, ZIC3, ZMYND11, ZP3, ZP4 (PMID 26924002)

Dicyclohexyl phthalate results in increased expression of mRNA:
- ABCC5, ABCG2, ACR, ACTR2, ACTR3, ADH1B, ADORA1, ALDH1A1, ALDH1A2, ANGPT2, ANK2, AQP1, AQP9, BSG, C1QBP, C3, CALD1, CAPN1, CCK, CFP, CP, CRP, CRYAB, CTSB, CTSD, CTSE, CTSS, CYP19A1, CYP1B1, CYP2C8, CYP2D6, CYP3A4, CYP4B1, DIO1, DNASE1L3, DPP4, EIF2AK2, ENGASE, ERCC1, F10, FGF23, FLT1, GBA3, GPX1, GPX3, GPX4, GSTA1, GSTM1, GSTP1, GZMA, HGF, HSP70, HSP90B1, HSPA8, HTRA1, IGF2R, IGFBP5, JUN, KMT2A, KRT18, LIMK1, MMP9, MYB, NEU1, NNT, PNLIPRP2, POLD1, POT1, PPARG, PPARGC1B, PRSS2, PTGR1, RAD51, REN, SELS, SFTPD, SIRT1, SLC22A8, SLC26A4, SPARC, ST14, STAR, TFAP2A, TIMP1, TOP2B, TXN, UCP2, XDH (PMID 26924002)

Dicyclohexyl phthalate results in decreased expression of mRNA:
- A2M, ABCC3, AHR, ALDH1A3, ANPEP, ARHGAP5, BDNF, BECN1, CADPS, CAPN2, CCN2, CELA1, CFD, CHST14, COL9A3, CPA1, CRH, CTSK, CYP17A1, FAAH, FCN1, FOXO3, GDF9, GLRX, GRN, GSTA4, HTT, IGF1, ITGA2B, ITGA6, ITGB2, KL, MAN1A2, MASP1, MGAM, MMP1, MSX1, NOS3, NR1I2, NTS, OPRK1, PCSK1, PDIA4, PNLIP, PRDX4, PRDX6, SERPINE1, SERPINF2, SLC5A1, SOD1, STAT3, TIAM1, TNFAIP6, TST, VIM, VIP (PMID 26924002)
